Reaction: ATP + Coenzyme A + Chenodeoxycholate <-> Diphosphate + AMP + Chenodeoxycholoyl-CoA (SABIO-RK)